Measured equilibrium constants and enthalpies of enzyme-catalysed reactions
CTP(aq) + phosphorylcholine(aq) = pyrophosphate(aq) + CDPcholine(aq)
  Infante J.P.; Kinsella J.E.; Biochim. Biophys. Acta; 526 440 (1978). Method: paper chromatography. Buffer: Hepes and Tris.
  - K' 0.2, T 310.15 K, pH 7.5, pMg 3, I 0.15 M, rating B

Thermodynamics of the reactions of choline-phosphate cytidylyltransferase (EC 2.7.7.15), NIST TECRDB.